Serotonin receptor 4/6/7 and NR3C signaling (part 1 of 2)
Organism: Homo sapiens. WikiPathways WP734.
Classified as: serotonin signaling pathway; neuron

This pathway depicts the downstream signaling of serotonin via receptors 4, 6, and 7, resulting in the activation of EGR1 and NR3C1.

Proteins on this pathway have targeted assays available via the CPTAC Assay Portal

Steps of the pathway (the order is not curated; it follows the arrows of the diagram):
1. serotonin is required for HTR4 (Direct Regulation serotonin --+> HTR4)
2. serotonin is linked to HTR6 (Binding HTR6 ---- serotonin; 10781004 Among the 5-HT receptor subtypes identified in the rat, 5-HT(4(a,b)), 5-HT(6) and 5-HT(7(a,b,c)) activate adenylyl cyclase (AC).; PMID 10781004)
3. serotonin is linked to HTR7 (Binding HTR7 ---- serotonin; 14724213 During development, serotonin (5-HT) influences transcription of hippocampal GR mRNA via the 5-HT7 receptor.; PMID 14724213)
4. HTR4 is linked to GNAS (Binding GNAS ---- HTR4; 11752209 Guanosine-5'-O-(3-[35S]thio)triphosphate binding on membranes and cAMP assays in whole cells revealed that only the h5-HT4b isoform coupled to Galphai/o-proteins in addition to its well-documented Galphas coupling. In contrast, the h5-HT4a receptor coupled only to Galphas-proteins, however, was able to trigger an increase in the intracellular calcium concentration ([Ca(2+)]i).; PMID 11752209)
5. GNAS is required for ADCY (Direct Regulation GNAS --+> ADCY; 10542136 The modified Gsalpha activates adenylate cyclase and leads to a dramatic increase in intracellular cAMP. 1908778 (Organ: spleen) The endogenous GTP-dependent ADP-ribosylation of Gs alpha stimulated basal adenylyl cyclase activity. 9057106 Purified type II adenylyl cyclase was stimulated by forskolin and Gs alpha, but not by protein kinase C-alpha. 8713997 (Tissue: smooth muscle) G alpha(s) and G alpha(i) stimulate and inhibit adenylyl cyclase, respectively and control cAMP formation. 9316442 PTH activation of PLC was blocked by antiserums to G alpha q-11 and activation of adenylyl cyclase by G alpha s antiserums. 7985086 (Tissue: thyroid) Activating mutations of protein Gs alpha that stimulates adenylyl cyclase are present in a subset of thyroid adenomas. 15546818 However, preincubation of Galpha(s) with GTPgammaS followed by addition of Cu(2+) or Zn(2+) did not alter the ability of Galpha(s) to stimulate AC activity.; PMID 10542136, 1908778, 9057106, 8713997, 9316442, 7985086, 15546818)
6. ADCY is required for Cyclic AMP (Mol Synthesis ADCY --+> Cyclic AMP; PMID 12060777, 1683468)
7. Cyclic AMP is required for PKA (dashed line; Regulation Cyclic AMP --+> PKA; 8382677 Ca,phospholipid-dependent (PKC) and cAMP-dependent (PKA) protein kinases phosphorylate the alpha-subunit of the Na,K-ATPase from duck salt gland with the incorporation of 0.3 and 0.5 mol 32P/mol of alpha-subunit, respectively. 8393279 The data indicate that AVP mediates its effect through a cAMP-dependent pathway involving PKA activation whose target is the G protein pathway that regulates apical epithelial Na+ channel activity.; PMID 8382677, 8393279)
8. PKA is required for RAP1A (Prot Modification PKA --+> RAP1A; 10217295 PKA phosphorylates Rap-1 at Ser 179 and leads to its activation.; PMID 10217295)
9. PKA is required for ATF1 (Prot Modification PKA --+> ATF1; 7713937 In turn, activated protein kinase A phosphorylates a number of transcription factors including cAMP response element binding protein, cAMP response element modulator, and activating transcription factor 1 ( 29 ) which bind to their respective response elements in the nucleus and result in altered patterns of gene transcription.; PMID 7713937)
10. PKA is required for CREB1 (ProtModification PKA --+> CREB1; 11181532 PKA is known to phosphorylate and increase the transcriptional activity of several closely related transcription factors in the bZIP family, namely cAMP response element binding protein (CREB), cAMP response element modulator (CREM), and activating transcription factor-1 (ATF-1) (reviewed in Ref. 63 ). 17464208 (CellType: macrophage, CellLineName: RAW264.7) These results indicate that PKA phosphorylates CREB and so induces VEGF gene expression.; PMID 11181532, 17464208)
11. RAP1A is required for BRAF (Direct Regulation RAP1A --+> BRAF; 9094716 (CellType: neural, CellLineName: PC 12) Rap1, activated by mutation or by the cAMP-dependent protein kinase PKA, is a selective activator of B-Raf and an inhibitor of Raf-1. 10976102 (CellType: fibroblast, CellLineName: Swiss 3T3) Rap1 then activates B-Raf and thereby MEK and ERK ( 38 , 53-55 ). 15572664 By recruiting a different set of adapter proteins, TrkA causes an activation of Rap-1 that stimulates B-Raf. 12855697 (Tissue: lymph, CellType: t cell) Recent studies indicate that Rap1 activates B-Raf by recruiting B-Raf to the membrane. 11950876 Rap1, a Ras-related G protein, has been reported to activate B-Raf but to inhibit Raf-1 (Vossler et al., 1997 ). 10854065 (CellType: spermatid) Moreover, in mouse spermatids, i.e., the haploid cytodifferentiating cells, a so far unidentified protein complex formed by endogenous Rap1/B-Raf/14-3-3 theta can be coimmunoprecipitated. 15064721 Our study further showed that the E1/4 cell-specific B-Raf activity was stimulated by PLC gamma and subsequent Rap1 activation.; PMID 9094716, 10976102, 15572664, 12855697, 11950876, 10854065, 15064721)
12. BRAF is required for MAP2K1 (Prot Modification BRAF --+> MAP2K1; 7731720 However, there has been no evidence for a direct interaction between B-Raf and Mek-1. 12218141 (CellType: neutrophil) This is consistent with other findings that C5a causes the activation of Raf-1 and B-Raf, which are upstream stimulators of MEK-1 in human neutrophils, with a peak of activation at 5 min, followed by suppressed activation thereafter ( 38 ). 15153095 In addition, MEK1/2 can be activated by B-Raf, a neuron-enriched isoform of Raf, which is in turn activated by a cAMP-responsive Ras homologue called Rap-1 [ 41 ]. 12351703 V., Calleja V., Scimeca J.-C., Filloux C., Calothy G. and Van Obberghen E. (1995) Regulation of the MAP kinases cascade in PC12 cells: B-Raf activates MEK-1 (MAP kinase or ERK kinase) and is inhibited by cAMP. 12167697 Reactions were immunoblotted as indicated. (B) The reactions were identical to those for panel A, except that recombinant WT-MEK1 activated by recombinant B-Raf in vitro was used to phosphorylate the immunoprecipitated ERKs.; PMID 7731720, 12218141, 15153095, 12351703, 12167697, 9361191)
13. BRAF is required for MAP2K2 (Prot Modification BRAF --+> MAP2K2; 9733801 (CellLineName: COS I) A , quantitative analysis of the interaction of Raf-1 and B-Raf with MEK-1 and MEK-2 in the yeast two-hybrid system. 12738761 Next, actions of the D2 receptor on c-Raf and B-Raf, which phosphorylate MEK1/2, were examined (Fig. 10 ).; PMID 9733801, 12738761)
14. MAP2K1 is required for MAPK3 (Prot Modification MAP2K1 --+> MAPK3; PMID 15657416, 9724043)
15. MAP2K1 is required for MAPK1 (Prot Modification MAP2K1 --+> MAPK1; PMID 9891015, 15805288)
16. MAPK3 is required for RPS6K (Prot Modification MAPK3 --+> RPS6K; 12562867 Insulin-stimulated MAP-2 kinase phosphorylates and activates ribosomal protein S6 kinase II. 11895866 (CellLineName: A431) Silibinin inhibits constitutive activation of MAPK/ERK1/2 in A431 cells. 9395450 ERK1/2 has been shown to phosphorylate and activate pp90 rsk , leading to phosphorylation of S6 protein and increased protein synthesis. 14715266 (Tissue: marrow, CellType: osteoblast, CellLineName: CFU-O) H(2)O(2) treatment stimulated phospholipase C-gamma1 (PLC-gamma1), extracellular signal-regulated kinase 1/2 (ERK1/2), and NF-kappaB signaling but inhibited p38 mitogen-activated protein kinase (MAPK) activation. 9039124 (Organ: umbilical vein, Tissue: smooth muscle, CellLineName: RASMCs) To further confirm the specificity of these results implicating the MAPK pathway, an antisense oligodeoxynucleotide (ODN) directed against the initiation translation site of rat ERK-1 and ERK-2 mRNA was used to suppress MAP kinase synthesis and function in rat VSMCs.; PMID 12562867, 11895866, 9395450, 14715266, 9039124)
17. MAPK3 is required for RPS6KA5 (Prot Modification MAPK3 --+> RPS6KA5; 12414794 ATF1 can be phosphorylated by mitogen- and stress-activated protein kinase 1 (MSK1), which is activated by EGF and ERK1/2.; PMID 12414794)
18. MAPK3 is required for MAPKAPK2 (Prot Modification MAPK3 --+> MAPKAPK2; 7592979 In this article we use a recombinant glutathione S -transferase (GST)-MAPKAP kinase 2-fusion protein and various mutants to study the mechanism of activation of MAPKAP kinase 2 by p44 (ERK1) and p38/40 (RK) in vitro . 10753939 The ERK1 and ERK2 activator, MEK1 , has also been observed to activate MAPKAPK2 ( 58 ).; PMID 7592979, 10753939)
19. MAPK3 is required for ELK4 (Prot Modification MAPK3 --+> ELK4; 9130707 Sap-1a is phosphorylated by ERK-1.; PMID 9130707)
20. MAPK3 is required for ELK1 (Prot Modification MAPK3 --+> ELK1; 11463794 (CellLineName: COS-7) A, phosphorylation of Elk1 by HA-ERK1 and HA-ERK1b. 12498787 Since Erk1 and Erk2 regulate transcription from the Fos serum response element (SRE) by phosphorylating the ternary complex factors Elk-1 and SAP-1 ( Treisman, 1995 ), we examined the effect of integrin ligation on the Fos SRE. 12032150 (Organ: kidney, CellLineName: Madin Darby) In the nucleus, activated ERK1/2 continuously phosphorylate Elk-1, leading to the prolonged expression of c- fos , which results in the expression of several genes such as matrix metalloproteinase (mmp)-9 ; MMP-9 activity is required for the induction of the cell motility response. 11297525 (Tissue: marrow) In addition, the activation of ERK1/2 correlated with increased activation of the downstream transcription factor Elk-1. 11782488 (Tissue: cortex, CellType: neural, CellLineName: PC 12) It was also reported that BMK1 activation is required for neurotrophin stimulation of MEF2C in both cortical neurons and PC12 cells, distinct from ERK1/2-induced activation of Elk1 and CREB transcription factors ( 30 ). 11751459 (Tissue: lymph, CellLineName: reh) On bryo 1 treatment, the activity of ERK2 (p42) rapidly increased, with ERK1 (p44) protein levels remaining constant. p44/42 immunoprecipitates from lysates of bryo 1-treated cells had increased their ability to phosphorylate the transcription factor Elk-1. 10024371 (Organ: liver, Tissue: fat, CellType: eosinophil, CellLineName: CWSV1) Induction of the SRE occurs upon formation of a ternary complex with serum response factor, p62 TCF , and the SRE. 118 ERK1/2 was shown to phosphorylate p62 TCF (also known as elk-1 or SAP-1), resulting in enhanced ternary complex formation. 119 Thus, the SRE present in the c- fos promoter may be regulated by angiotensin II??????stimulated ERK1/2 phosphorylation of p62 TCF , as shown for EGF. 119 Activation of ERK1/2 requires activation of Ras and Raf, events that are regulated by tyrosine phosphorylation.; PMID 11463794, 12498787, 12032150, 11297525, 11782488, 11751459, 10024371)
21. RPS6K is required for CREB1 (Prot Modification RPS6K --+> CREB1; 10098484 However, the MEK inhibitor PD98059 was not able to modulate phosphorylation of CREB at a dose that fully inhibited the phosphorylation of MAP kinase (Fig. 6b ). 10951185 (CellType: dendritic) This could occur via RSK2, a protein kinase activated by MAP kinases/ERKs, that phosphorylates CREB on its activator site serine 133 [ 43 ].; PMID 10098484, 10951185)
22. CREB1 is required for EGR1 (Promoter Binding CREB1 --+> EGR1; 11818496 To examine the effect of GnRH on CREB binding to the Egr-1 promoter CRE, a T3 cell were treated with or without GnRH. 7608156 We demonstrated previously that CREB constitutively binds the CRE in the egr-1 promoter (12).; PMID 11818496, 7608156)
23. EGR1 is required for NR3C1 (PromoterBinding EGR1 --+> NR3C1; 16303171 Differences in the DNA methylation pattern between the offspring of High and Low licking/grooming-arched-back mothers emerge over the first week of life, are reversed with cross-fostering, persist into adulthood and are associated with altered histone acetylation and transcription factor (NGFI-A) binding to the glucocorticoid receptor promoter. 15220929 These differences emerged over the first week of life, were reversed with cross-fostering, persisted into adulthood and were associated with altered histone acetylation and transcription factor (NGFI-A) binding to the GR promoter.; PMID 16303171, 15220929)
24. RPS6KA5 is required for ATF1 (Prot Modification RPS6KA5 --+> ATF1; PMID 12414794)
25. ATF1 is required for EGR1 (dashed line; Regulation ATF1 --+> EGR1; 10391889 (CellLineName: 293) We have shown that the phosphorylation of CREB and ATF1 after p38/SAPK2 activation allows their binding to the egr-1 promoter and causes a transient induction of egr-1 .; PMID 10391889)
26. MAPKAPK2 is required for SRF (Prot Modification MAPKAPK2 --+> SRF; 10318869 MAPKAP Kinase 2 Phosphorylates Serum Response Factor in Vitro and in Vivo * Olaf Heidenreich , Armin Neininger � ** , Gerhard Schratt , Raymund Zinck � || , Michael A. 12808055 MAPKAP kinase 2 phosphorylates serum response factor in vitro and in vivo.; PMID 10318869, 12808055)
27. MAPKAPK2 is required for ATF1 (Prot Modification MAPKAPK2 --+> ATF1; 10487749 MK2 phosphorylates the nuclear transcription factors CREB (Tan et al. , 1996 ; Iordanov et al. , 1997 ), ATF-1 (Tan et al. , 1996 ) and SRF (Heidenreich et al. , 1999 ), indicating a role in transcriptional regulation.; PMID 10487749)
28. MAPKAPK2 is required for CREB1 (Prot Modification MAPKAPK2 --+> CREB1; 11278709 PKA , PKC , CaM kinase, CK2 , MAPKAP kinase-2, p60 S6K , and p90 RSK have been reported to phosphorylate CREB . 11006268 It has been reported that MAPKAP kinase-2 phosphorylates CREB in response to fibroblast growth factor in neuroblastoma cells ( 45 ). 11123233 (CellLineName: P0) Furthermore, activation of MAPKAP kinase 2 results in activation of the transcriptional factor CREB ( 44 ) as well as HSP27 in human cells and HSP25 in bovine and murine cells ( 4 , 17 ). 9139689 (CellType: pre B) One of the downstream targets of p38 is the MAPKAP kinase-2, which can activate the transcription factors CREB and ATF-1 ( 18 ) and phosphorylate heat-shock protein hsp27 ( 19 , 20 ). 9422727 (CellLineName: 9L) Although it has been shown that MAPKAPK-2 phosphorylates CREB at Ser-133 in vitro ( 73 ), we did not observe an increase in phosphorylation of CREB by MAPKAPK-2 activated by OA HS. 10487749 MK2 phosphorylates the nuclear transcription factors CREB (Tan et al. , 1996 ; Iordanov et al. , 1997 ), ATF-1 (Tan et al. , 1996 ) and SRF (Heidenreich et al. , 1999 ), indicating a role in transcriptional regulation. 8887554 (CellLineName: sk-n-mc) We show that MAPKAP kinase-2 phosphorylates CREB at Ser133 in vitro, that the FGF- or stress-induced activation of MAPKAP kinase-2 and phosphorylation of CREB and ATF-1 are prevented by similar concentrations of the specific p38 MAP kinase inhibitor SB 203580, and that MAPKAP kinase-2 is the only detectable SB 203580-sensitive CREB kinase in SK-N-MC cell extracts.; PMID 11278709, 11006268, 11123233, 9139689, 9422727, 10487749, 8887554)
29. SRF is linked to ELK1 (Binding ELK1 ---- SRF; 11053438 (Tissue: serum) Activation of Transcription Factor Elk1 during Thapsigargin-induced pip92 Expression-- Previous studies have shown that serum response element (SRE ) present in the pip92 promoter can interact with recombinant serum response factor (SRF ) and Elk1 proteins forming a tertiary complex ( 16 , 25 ). 11839761 (Tissue: serum) When phosphorylated by ERK2, Elk-1 forms a complex with the serum response factor and binds the serum response promoter element to enhance transcription from the c- fos promoter. 10477597 Also, they phosphorylate Elk1, which interacts with the serum response factor and participates in c- fos activation (reviewed in Refs. 18 and 19 ). 12600988 First, it has been concluded from many transfection (permanent and transient) experiments that the serum response factor-ELK1 complex, likely also including the nearby AP-1 proteins, is required for the optimal transcriptional response to growth factors and to phorbol esters (TPA ). 11245588 The three MAP kinase pathways regulate AP-1 activity both by increasing the transcription of the jun and fos genes and by phosphorylation of newly synthesized AP-1 transcription complexes. c-Fos gene transcription is activated by the cooperative interaction of Elk-1 with the serum response factor (SRF).; PMID 11053438, 11839761, 10477597, 12600988, 11245588)
30. SRF is required for EGR1 (Promoter Binding SRF --+> EGR1; 12554779 Our data provide the first evidence that SRF is expressed in granulosa cells and binds the Egr-1 promoter. 16903857 (Organ: hippocampal) However, SRF binding to egr1 promoter sites was constitutive.; PMID 12554779, 16903857)
31. ELK4 is linked to SRF (Binding ELK4 ---- SRF; PMID 11846562, 11406578)
32. MAPK1 is required for RPS6K (Prot Modification MAPK1 --+> RPS6K; PMID 11606615, 11487632, 11259513)
33. MAPK1 is required for RPS6KA5 (Prot Modification MAPK1 --+> RPS6KA5; 11701463 Suppression of ERK and p38 MAPK is required to suppress the activation of MSK1. 12628924 The nuclear kinase MSK1 is activated by both ERK and p38 MAPK.; PMID 11701463, 12628924)
34. MAPK1 is required for MAPKAPK2 (Prot Modification MAPK1 --+> MAPKAPK2; 14688255 This co-expression system was used previously in our laboratory to activate GST-RSK CTD ( 21 ), and ERK2 has been reported to activate MK2 ( 26 ). 8995385 (CellType: leukocyte) First, LY294002, which inhibited Erk-1 and 2 but not p38, failed to inhibit MAPKAPK-2. 8900202 (CellLineName: Pam 212) MBP is an efficient substrate for ERK1 and ERK2, whereas GST-cJun (1-169) includes the activating phosphorylation sites Ser-63 and Ser-73, which have been shown to be phosphorylated by SAPK/JNK but not by ERK1, ERK2, or p38 HOG1 ( 3 ). 2 Similarly, hsp27 is an efficient substrate for MAPKAPK2, which in turn is predominantly activated by p38 HOG1, although MAPKAPK2 can also be phosphorylated in vitro by ERK1 and ERK2 ( 29 , 30 ). -- Fig. 2. 14499342 (CellType: neutrophil) ERK phosphorylated MK2 in vitro and activated MK2 in f-methionyl-leucyl-phenylalanine (FMLP)-stimulated neutrophils. 8846784 (CellLineName: KB) In contrast, full-length GST-MAPKAP kinase-2 was phosphorylated at Thr25 (and not activated) by p42 MAPK, suggesting a role for the N-terminal domain in specifying activation by RK in vivo. 10625698 (Organ: ventricle, CellType: myocyte) Activated MAPK interacts with a number of downstream targets, including the p90 ribosomal S6 kinase (p90 Rsk ) ( 19 ) and MAPK-activated protein kinase-2 (MAPKAP-K2 ) ( 20 , 21 ), which are activated by ERK1/2 and p38 MAPK , respectively. 11463795 (Tissue: skeletal muscle, CellType: adipocyte) With respect to alternative non-PLD/PA mechanisms whereby ERK could conceivably activate PKC-eta/ , it has been reported that ERK-activated MAPK-activated kinase-2 ( 34 , 35 ) and MSK-1 ( 36 ) can act like PDK-1 and/or PDK-2 and phosphorylate PKB on serine 308 and threonine 473 residues.; PMID 14688255, 8995385, 8900202, 14499342, 8846784, 10625698, 11463795)
35. MAPK1 is required for ELK1 (Prot Modification MAPK1 --+> ELK1; 10463587 MAP kinase (MAPK/ERK) phosphorylates Elk-1, which is part of the ternary complex factor that binds to the serum response element in the fos promotor; JNK phosphorylates c-Jun, Elk-1, and ATF-2; and p38 kinase phosphorylates both ternary-complex-factor /Elk-1 and ATF-2. 11520792 (CellType: monocyte) TCFs, such as Elk-1, Sap-1, and Fli-1, are targets of the MAPK pathway. 36 , 37 Our data indicated that phosphorylation of Elk-1 by the MEK-ERK1/2 pathway induces Egr-1 expression in LPS-stimulated monocytes and subsequent TF gene expression. 11812784 (Organ: renal, Tissue: stroma, CellType: b cell, CellLineName: JEG3) Activated ERK1/2 phosphorylated Elk-1, which involves in the induction of the growth-related genes, suggesting that stimulative effects of low-dose irradiation were mediated by ERK1/2 activation. 11090049 (Organ: umbilical vein, Tissue: smooth muscle, CellType: fibroblast) Therefore, it has been proposed that Elk1-dependent gene activation can occur independently of SRE/SRF if it can bind to the promoter efficiently. 50 This proposition is supported by the finding that the phosphorylation of Elk1 by ERK2 increases its ability to bind to DNA without interacting with SRF 54 , 55 and by the fact that Elk1 binding is facilitated in transfection experiments with a reporter gene containing multiple high-affinity Elk1 binding sites 40 , 56 or phosphorylation in its C-terminus. 55 , 57 Even though the 9E3/cCAF promoter does not contain an SRE, Elk1 binds to the Elk1 elements and activates transcription, suggesting that thrombin-induced Elk1 activation does not require cooperation with SRF.; PMID 10463587, 11520792, 11812784, 11090049)
36. MAP2K2 is required for MAPK3 (Prot Modification MAP2K2 --+> MAPK3; 12730329 Two upstream dual specificity enzyme kinases MEK1/MEK2 (MAPKKs) phosphorylate threonine and tyrosine residues of ERK1/2 and initiate an ultrasensitive downstream phosphorylation cascade ( 25 ). 12496361 (Tissue: nerve, CellType: neural) Activated Ras associates with Raf that phosphorylates and activates the mitogen-activated protein (MAP) kinase kinases MEK1 and MEK2, which in turn phosphorylate the MAP kinases ERK1 and ERK2. 12832465 All together, these results indicated that MEK2 is not essential for cell proliferation and ERK1/ERK2 activation in response to mitogens. 12584202 Because MEK1/2 phosphorylates and activates p42/p44MAPK, the inhibitor would be expected to inhibit the phosphorylation of p42/p44MAPK and their downstream targets. 10650934 Cells were pretreated for 30 min with 10 µM PD98059, an inhibitor of MEK1 and -2, the MAPK kinases that are responsible for activation of ERK1 and -2. 11238126 (CellLineName: AML) MEK-1/2 activation correlated with ERK-1/2 activation in 7 of 14 AML cell lines and 2 of 5 CML cell lines. 9927426 (CellType: fibroblast, CellLineName: PC 12) Both p42 and p44MAPK are activated by dual phosphorylation on a threonine and a tyrosine residue, achieved by the dual-specificity kinase MKK1/2. 11983682 (Organ: hippocampal, CellType: neural) Hippocampal neurons were treated with UO126, an inhibitor of MEK1 and MEK2, which can activate ERK1 and ERK2.; PMID 12730329, 12496361, 12832465, 12584202, 10650934, 11238126, 9927426, 11983682)